Cntfr (MGI:MGI:99605)
Organism: Mus musculus
Type: Gene Ontology causal activity model

Annotated activities:
- Cntfr has ciliary neurotrophic factor receptor activity; occurs in dorsal root ganglion; occurs in neuron [genetic interaction: PMID 7585948]
- Cntfr has ciliary neurotrophic factor receptor activity; occurs in brain; occurs in neuron [genetic interaction: PMID 7585948]
- Cntfr acts causally upstream of or within negative regulation of neuron apoptotic process (occurs in cranial ganglion) [mutant phenotype: PMID 11312299]
- Cntfr acts causally upstream of or within ciliary neurotrophic factor-mediated signaling pathway (occurs in neuron; occurs in brain) [genetic interaction: PMID 7585948]
- Cntfr acts causally upstream of or within skeletal muscle organ development (results in development of perineal muscle) [mutant phenotype: PMID 10526311]
- Cntfr acts causally upstream of or within positive regulation of cell population proliferation [genetic interaction: PMID 15051883]
- Cntfr acts causally upstream of or within ciliary neurotrophic factor-mediated signaling pathway (occurs in neuron; occurs in dorsal root ganglion) [genetic interaction: PMID 7585948]
- Cntfr acts causally upstream of or within brainstem development (results in development of trigeminal V motor nucleus) [mutant phenotype: PMID 7585948]
- Cntfr acts causally upstream of or within suckling behavior [mutant phenotype: PMID 7585948]
- Cntfr acts causally upstream of or within brainstem development (results in development of dorsal motor nucleus of vagus nerve) [mutant phenotype: PMID 7585948]
- Cntfr acts causally upstream of or within negative regulation of neuron apoptotic process (occurs in facial nucleus) [mutant phenotype: PMID 18588528]
- Cntfr acts causally upstream of or within brainstem development (results in development of facial nucleus) [mutant phenotype: PMID 7585948]
- Cntfr acts causally upstream of or within sex differentiation [mutant phenotype: PMID 10526311]
- Cntfr has protein binding; input Ctf2 [physical interaction: PMID 15051883]